A compound

## Properties
* Formula: C20H32O3
* Exact mass: 320.2351
* Mol weight: 320.47

## Reactions
* 2 Glutathione + 12(S)-HPETE <=> Glutathione disulfide + this compound + H2O (R13043, EC 1.11.1.12)

## Pathways
* Arachidonic acid metabolism (map00590)
* Ovarian steroidogenesis (map04913)
* Aldosterone synthesis and secretion (map04925)

## Classification
* Lipids > FA  Fatty acyls > FA03 Eicosanoids > FA0306 Hydroxy/hydroperoxyeicosatetraenoic acids

This compound is 12(S)-HETE.
KEGG compound C14777
Also called: (5Z,8Z,10E,14Z)-(12S)-12-Hydroxyeicosa-5,8,10,14-tetraenoic acid; (5Z,8Z,10E,14Z)-(12S)-12-Hydroxyicosa-5,8,10,14-tetraenoic acid

## Cross-references
* CAS: 54397-83-0
* PubChem: 17395775
* LIPIDMAPS: LMFA03060007
* NIKKAJI: J356.353G
